Curated chemical-gene interactions, Comparative Toxicogenomics Database
Organism: Cricetinae

The compound results in decreased expression of mRNA:
- ACACA, DGAT2, MTTP, SREBF1 (PMID 22038976)

The compound results in increased expression of mRNA:
- CD36, CPT1A, LPL, PPARA (PMID 22038976)

Effects on cell and tissue processes:
- the compound inhibits the reaction [Dietary Fats results in increased fatty acid biosynthetic process], in Liver (PMID 22038976)
- the compound inhibits the reaction [Dietary Fats results in increased fatty acid biosynthetic process], in Serum (PMID 22038976)
- the compound inhibits the reaction [Dietary Fats results in increased fatty acid biosynthetic process], in Muscles (PMID 22038976)
- the compound inhibits the reaction [Dietary Fats affects fatty acid homeostasis], in Serum (PMID 22038976)
- the compound inhibits the reaction [Dietary Fats affects fatty acid homeostasis], in Liver (PMID 22038976)
- the compound inhibits the reaction [Dietary Fats affects fatty acid homeostasis], in Muscles (PMID 22038976)
- the compound affects lipid oxidation, in Liver (PMID 22038976)
- the compound affects regulation of lipid biosynthetic process, in Liver (PMID 22038976)
- the compound inhibits the reaction [Dietary Fats results in increased triglyceride biosynthetic process], in Serum (PMID 22038976)
- the compound inhibits the reaction [Dietary Fats results in increased triglyceride biosynthetic process], in Liver (PMID 22038976)
- the compound inhibits the reaction [Dietary Fats affects triglyceride homeostasis], in Serum (PMID 22038976)
- the compound inhibits the reaction [Dietary Fats affects triglyceride homeostasis], in Liver (PMID 22038976)

Compound: mangiferin (MeSH C013592)
